Caption: mTORC1 inhibition is protective during ischemia through the upregulation of adaptive mechanisms. On the other hand, mTOR is reactivated during reperfusion and takes part in the regulation of physiological processes. The pharmacological modulators of mTOR and the animal models with genetic modifications of the components of the mTOR signaling pathway that have been used in the studies focused on the role of mTOR in ischemia-reperfusion are displayed.
Paper: mTOR Signaling in Cardiac Physiology and Disease. Sebastiano Sciarretta, et al. Circ Res. ;114(3):549-564. PMC3995130, Figure 5
Pathway figure: mTOR Signaling in Cardiac Physiology and Disease
